Regulation of CDH1 Function

Organism: Homo sapiens
Source: Reactome R-HSA-9764561

Parent pathway: Regulation of CDH1 Expression and Function
Sub-pathways:
- Degradation of CDH1

To function in formation of adherens junctions, CDH1 (E-cadherin) has to associate with catenin proteins at the plasma membrane. Beta-catenin (CTNNB1) and gamma-catenin (JUP, also known as plakoglobin) compete for the same binding spot on CDH1 C-terminus. In addition, delta-catenin (CTNND1, also known as p120 or CAS) also binds the C-terminus of CDH1. Alpha-catenin (CTNNA1) associates with CDH1 indirectly, through CTNNB1 or JUP. For establishment of adherens junctions between neighboring cells, CDH1 has to form an antiparallel complex that consists of two CDH1:catenin complexes from two opposing cells, arranged in an antiparallel fashion. Formation of an antiparallel complex requires the presence of CTNND1 in the CDH1:catenin complex and the presence of extracellular calcium (Chitaev and Troyanovsky 1998). Two CDH1 molecules from the same cell join in a parallel fashion to form a lateral CDH1 complex through dimerization of the N-terminal extracellular domains of CDH1. Formation of the lateral complex does not require the presence of calcium or CTNND1 (Chitaev and Troyanovsky 1998). Binding of CTNNB1 or JUP is critical for CDH1 stability and cell surface localization. In the absence of CTNNB1 or JUP binding, CDH1 is targeted to lysosomes for degradation. Overexpression of CTNND1 can partially rescue CDH1 from degradation in the absence of CTNNB1/JUP binding (Troyanovsky et al. 2011).
Although CTNND1 does not recruit CTNNA1 to the CDH1:catenin complex, it may engage in intra-complex interactions with CTNNA1 (Troyanovsky et al. 2011).
PMID: 9700170, 21937720

Steps in order:

Step 1. CDH1:CTNNB1 complex binds CTNNA1
Alpha-catenin (CTNNA1) associates with CDH1 indirectly, through interaction with CDH1-bound beta-catenin (CTNNB1) or gamma-catenin (JUP, also known as plakoglobin) (Aberle et al. 1994; Huber et al. 1997; Chitaev and Troyanovsky 1998: human recombinant CDH1 was used and endogenous catenins from human epithelial cell lines HaCat and A431). Human breast cancer cell line MDA-MB-468 is CTNNA1 deficient, and although it forms adherens junction-like structures, it is unable to form normal epithelial colonies. Interaction between CTNND1 and CDH1 in MDA-MB-468 cell line strengthens upon CTNNA1 reconstitution, implying intra-CDH1:catenin-complex interaction between CTNND1 and CTNNA1 that is abrogated in CTNND1 splicing isoforms that contain exon C, encoding amino acids 626-631 (Troyanovsky et al. 2011: human recombinant CTNND1 splicing isoforms, human recombinant CDH1 and human recombinant CTNNA1 were used). CTNNA1 was first reported to associate with complexes of CDH1, CTNNB1 and JUP in the mouse fibroblast cell line NIH3T3 (Ozawa et al. 1989), and the three catenins, CTNNA1, CTNNB1, and JUP, could also be pulled down from human cancer cell line HeLa with a recombinant mouse CDH1 (Ozawa et al. 1989). It is likely that CTNNA1 associates with CDH1-bound CTNNB1 or JUP during posttranslational processing of CDH1 in the endoplasmic reticulum (Zhu et al. 2001), but since CTNNA1 is not implicated to be directly involved in CDH1 posttranslational processing and trafficking, it is shown to form a complex with CDH1 at the plasma membrane.
Inputs: 2 CTNNA1 [cytosol] + Man,Man9GlucNAc2,p-3S-CDH1:CTNNB1,JUP [plasma membrane]
Outputs: Man,Man9GlucNAc2,p-3S-CDH1:CTNNB1,JUP:CTNNA1 [plasma membrane]
Where:
  Man,Man9GlucNAc2,p-3S-CDH1:CTNNB1,JUP = any of Man,Man9GlucNAc2,p-3S-CDH1:CTNNB1, Man,Man9GlucNAc2,p-3S-CDH1:JUP
  Man,Man9GlucNAc2,p-3S-CDH1:CTNNB1 = complex of CTNNB1, Man,Man9GlucNAc2,p-3S-CDH1
  Man,Man9GlucNAc2,p-3S-CDH1: with N4-(N-acetylamino)glucosyl-L-asparagine at 558, N4-(N-acetylamino)glucosyl-L-asparagine at 570, N4-(N-acetylamino)glucosyl-L-asparagine at 622, N4-(N-acetylamino)glucosyl-L-asparagine at 637, O-mannosyl-L-serine at 280, O-mannosyl-L-threonine at 285, O-mannosyl-L-threonine at 358, O-mannosyl-L-threonine at 470, O-mannosyl-L-threonine at 472, O-mannosyl-L-threonine at 509, O-mannosyl-L-threonine at 576, O-mannosyl-L-threonine at 578, O-mannosyl-L-threonine at 580, O-phospho-L-serine at 838, O-phospho-L-serine at 851, O-phospho-L-serine at 853
  Man,Man9GlucNAc2,p-3S-CDH1:JUP = complex of JUP, Man,Man9GlucNAc2,p-3S-CDH1
  Man,Man9GlucNAc2,p-3S-CDH1:CTNNB1,JUP:CTNNA1 = any of Man,Man9GlucNAc2,p-3S-CDH1:CTNNB1:CTNNA1, Man,Man9GlucNAc2,p-3S-CDH1:JUP:CTNNA1
  Man,Man9GlucNAc2,p-3S-CDH1:CTNNB1:CTNNA1 = complex of CTNNA1, Man,Man9GlucNAc2,p-3S-CDH1:CTNNB1
  Man,Man9GlucNAc2,p-3S-CDH1:JUP:CTNNA1 = complex of CTNNA1, Man,Man9GlucNAc2,p-3S-CDH1:JUP
PMID: 9700170, 9264463, 21937720, 2788574, 7706414, 11689440
Follows, from another pathway: CDH1 translocates to the plasma membrane (in Regulation of CDH1 posttranslational processing and trafficking to plasma membrane)
Leads to: step 2

Step 2. CDH1 associates with CTNND1
Delta-catenin (CTNND1, also known as p120 or CAS), was shown to associate with CDH1 complexes that also contain CTNNA1 (alpha-catenin), CTNNB1 (beta-catenin), and JUP (plakoglobin or gamma-catenin) in the canine cell line MDCK (Reynolds et al. 1994). In MDCK cells, it was shown that CTNND1 only associates with CDH1 complexes at the basolateral plasma membrane, binding to the juxtamembrane domain (JMD) of CDH1 (Miranda et al. 2003). Human breast cancer cell line MDA-MB-468 is CTNNA1 deficient, and although it forms adherens junction-like structures, it is unable to form normal epithelial colonies. Interaction between CTNND1 and CDH1 in MDA-MB-468 cell line strengthens upon CTNNA1 reconstitution, implying intra-CDH1:catenin-complex interaction between CTNND1 and CTNNA1 that is abrogated in CTNND1 splicing isoforms that contain exon C, encoding amino acids 626-631 (Troyanovsky et al. 2011: human recombinant CTNND1 splicing isoforms, human recombinant CDH1 and human recombinant CTNNA1 were used). Constitutive phosphorylation of CTNND1 on serine/threonine residues was reported to affect its ability to interact with CDH1 at the plasma membrane and to stabilize CDH1 at adherens junctions (Fukumoto et al. 2008). Different splicing isoforms of CTNND1 may have different affinity for CDH1 (Fukumoto et al. 2008). A detailed crystal structure study of a recombinant human CTNND1 splicing isoform 4A and a recombinant JMD of human CDH1 reported that CTNND1 residues K401 and N478 were critical for interaction with CDH1 JMD, and that minimal sequence changes in the JMD, such as R749W substitution observed in hereditary diffuse gastric cancer, are predicted to disrupt the interaction (Ishiyama et al. 2010).
Inputs: 2 CTNND1 + Man,Man9GlucNAc2,p-3S-CDH1:CTNNB1,JUP:CTNNA1
Outputs: Man,Man9GlucNAc2,p-3S-CDH1:CTNNB1,JUP:CTNNA1:CTNND1
Compartment: plasma membrane
Where:
  Man,Man9GlucNAc2,p-3S-CDH1:CTNNB1,JUP:CTNNA1:CTNND1 = any of Man,Man9GlucNAc2,p-3S-CDH1:JUP:CTNNA1:CTNND1, Man,Man9GlucNAc2,p-3S-CDH1:CTNNB1:CTNNA1:CTNND1
  Man,Man9GlucNAc2,p-3S-CDH1:JUP:CTNNA1:CTNND1 = complex of CTNND1, Man,Man9GlucNAc2,p-3S-CDH1:JUP:CTNNA1
  Man,Man9GlucNAc2,p-3S-CDH1:CTNNB1:CTNNA1:CTNND1 = complex of CTNND1, Man,Man9GlucNAc2,p-3S-CDH1:CTNNB1:CTNNA1
PMID: 9700170, 21937720, 17719574, 7526156, 20371349, 12923199
Leads to: step 1, step 3
Leads on, in another pathway, to: CDH1 is phosphorylated on tyrosine residues (in Degradation of CDH1)

Step 3. CDH1 forms cis-clusters
CDH1 (E-cadherin) forms cis-homodimers/cis-homo-oligomers engaging laterally, through extracellular domains, with CDH1 molecule(s) expressed in the same cell in a calcium-independent and catenin-independent manner (Chitaev and Troyanovsky 1998). Using super-resolution microscopy techniques it was found that loosely organized cis-clusters of approximately five CDH1 molecules form, that are delimited by the cortical F-actin meshwork, and that serve as the precursors of trans-ligated adhesive clusters that make up the adherens junction (Wu et al. 2015; reviewed in Zhang et al. 2023).
Inputs: 5 Man,Man9GlucNAc2,p-3S-CDH1:CTNNB1,JUP:CTNNA1:CTNND1
Outputs: Homotypic CDH1 cis-cluster
Compartment: plasma membrane
Where:
  Homotypic CDH1 cis-cluster = complex of 5 Man,Man9GlucNAc2,p-3S-CDH1:CTNNB1,JUP:CTNNA1:CTNND1
PMID: 9700170, 38045551, 25600236
Leads to: step 4

Step 4. CDH1-associated CTNNA1 binds F-actin
CTNNA1 (α-catenin) is responsible for the recruitment of F-actin polymers to the CDH1 complex (Watabe-Uchida et al. 1998: human colon carcinoma cell line; Wu et al. 2015: human epidermoid carcinoma cell line; Morales-Camilo et al. 2024: canine MDCK cell line; reviewed in Zhang et al. 2023). CTNNA1 can dimerize when clustered, which increases its binding affinity for F-actin (reviewed in Zhang et al. 2023).
Inputs: 5 F-actin (all) [cytosol] + Homotypic CDH1 cis-cluster [plasma membrane]
Outputs: Homotypic CDH1 cis-cluster:F-actin [plasma membrane]
Where:
  Homotypic CDH1 cis-cluster:F-actin = complex of 5 F-actin (all), Homotypic CDH1 cis-cluster
PMID: 38045551, 38969637, 25600236, 9700171
Leads to: step 5, step 6

Step 5. CDH1-associated CTNNA1 binds VCL
Vinculin (VCL) was first shown to be recruited to the CDH1 complex through its interaction with CTNNA1 (α-catenin) in a human colon carcinoma cell line (Watabe-Uchida et al. 1998). Using high resolution microscopy experiments in the canine MDCK cell line, it was shown that vinculin (VCL) is recruited to the CDH1 (E-cadherin) complex through simultaneous interaction with CTNNA1 and CTNNB1 (Bertocchi et al. 2017; Morales-Camilo et al. 2024; reviewed in Zhang et al. 2023). Mechanical force-induced conformational change of CTNNA1 is thought to expose VCL binding sites (Bertocchi et al. 2017). The initial interaction with CTNNA1 is needed to induce a conformational change of VCL into a more open conformation, which then enables its interaction with CTNNB1 (Morales-Camilo et al. 2024). VCL may stabilize the interaction between CTNNA1 and F-actin (Mangeol et al. 2024). In human intestinal cells, vinculin was shown to be simultaneously associated with the CDH1 complex and with the nectin-afadin complex at the adherens junctions, possibly through ponsin, which is known to interact with both VCL and afadin (Mangeol et al. 2024).
Inputs: Homotypic CDH1 cis-cluster:F-actin [plasma membrane] + 5 VCL(1-1134) [cytosol]
Outputs: Homotypic CDH1 cis-cluster:F-actin:VCL [plasma membrane]
Where:
  Homotypic CDH1 cis-cluster:F-actin:VCL = complex of Homotypic CDH1 cis-cluster:F-actin, 5 VCL(1-1134)
PMID: 38969637, 38045551, 38377188, 9700171, 27992406
Leads to: step 6

Step 6. CDH1 forms homotypic trans-dimers
CDH1 (E-cadherin) forms a homotypic trans-complex with CDH1 molecules presented on the plasma membrane of a neighbouring cell, where two CDH1 molecules interact through their extracellular domains in a calcium (Ca2+)-dependent, and catenin-dependent manner (Chitaev and Troyanovski 1998). Based on a structural study using the extracellular domain of the mouse CDH1, it was determined that twelve Ca2+ ions per CDH1 molecule were needed for homotypic dimerization (Nagar et al. 1996). Another study with the mouse CDH1 reported that nine Ca2+ ions per CDH1 molecule were sufficient for homotypic dimerization (Koch et al. 1997). Using super-resolution microscopy techniques it was found that loosely organized cis-clusters of approximately five CDH1 molecules serve as the precursors of trans-ligated adhesive clusters, consisting of homotypic trans-dimers, that make up the adherens junction (Wu et al. 2015; reviewed in Zhang et al. 2023). CDH1 clusters in both interacting cells are surrounded by the cytosolic F-actin meshwork, but the F-actin meshwork is not necessary for the establishment of homotypic trans-interactions (Wu et al. 2015).
Inputs: 120 Ca2+ [extracellular region] + trans-homotypic CDH1 cluster:F-actin:VCL [plasma membrane] + Homotypic CDH1 cis-cluster:F-actin:VCL [plasma membrane]
Outputs: Homotypic CDH1 trans-dimer cluster [plasma membrane]
Where:
  trans-homotypic CDH1 cluster:F-actin:VCL = complex of 5 VCL(1-1134), 5 F-actin (all), 5 trans-Man,Man9GlucNAc2,p-3S-CDH1:CTNNB1,JUP:CTNNA1:CTNND1
  trans-Man,Man9GlucNAc2,p-3S-CDH1:CTNNB1,JUP:CTNNA1:CTNND1 = any of Man,Man9GlucNAc2,p-3S-CDH1:JUP:CTNNA1:CTNND1, Man,Man9GlucNAc2,p-3S-CDH1:CTNNB1:CTNNA1:CTNND1
  Homotypic CDH1 trans-dimer cluster = complex of 5 Homotypic CDH1 trans-dimer
  Homotypic CDH1 trans-dimer = complex of 24 Ca2+, trans-Man,Man9GlucNAc2,p-3S-CDH1:CTNNB1,JUP:CTNNA1:CTNND1:F-actin:VCL, Man,Man9GlucNAc2,p-3S-CDH1:CTNNB1,JUP:CTNNA1:CTNND1:F-actin:VCL
  trans-Man,Man9GlucNAc2,p-3S-CDH1:CTNNB1,JUP:CTNNA1:CTNND1:F-actin:VCL = complex of VCL(1-1134), F-actin (all), trans-Man,Man9GlucNAc2,p-3S-CDH1:CTNNB1,JUP:CTNNA1:CTNND1
  Man,Man9GlucNAc2,p-3S-CDH1:CTNNB1,JUP:CTNNA1:CTNND1:F-actin:VCL = complex of VCL(1-1134), F-actin (all), Man,Man9GlucNAc2,p-3S-CDH1:CTNNB1,JUP:CTNNA1:CTNND1
PMID: 9700170, 9201910, 8598933, 38045551, 25600236

Members (sub-pathways included) (55): ADRM1, BANP, CBLL1, CDH1, CTNNA1, CTNNB1, CTNND1, CTSB, CTSL, CTSS, DNM2, EPS15, FYN, JUP, MDM2, MTBP, PSMA1, PSMA2, PSMA3, PSMA4, PSMA5, PSMA6, PSMA7, PSMB1, PSMB2, PSMB3, PSMB4, PSMB5, PSMB6, PSMB7, PSMC1, PSMC2, PSMC3, PSMC4, PSMC5, PSMC6, PSMD1, PSMD11, PSMD12, PSMD13, PSMD14, PSMD2, PSMD3, PSMD6, PSMD7, PSMD8, RACK1, RPS27A, SEM1, SRC, UBA52, UBB, UBC, UCA1, VCL